Ces2c (MGI:MGI:2385905)
GO-CAM causal activity model. Organism: Mus musculus.

Annotated activities:
- Ces2c acts causally upstream of or within response to acid chemical (input bile acid) [PMID 16527247]